Curated chemical-gene interactions, Comparative Toxicogenomics Database
Organism: Homo sapiens

Effects on cell and tissue processes:
- the compound results in increased regulation of blood pressure, in Cardiovascular System (PMID 878832)
- the compound results in increased regulation of heart rate, in Heart (PMID 878832)

Compound: Etidocaine (MeSH D005041)
